allantoin degradation to ureidoglycolate I (urea producing)

Organism: Mus musculus
Source: MouseCyc (gene list; steps from MetaCyc)

Identifier: PWY-5697
Pathway class: Allantoin Degradation
Part of: allantoin degradation to glyoxylate I
Expected taxonomic range: Eukaryota; Bacteria
References: PMID 385448, 10860551

Summary (from the reference record of this pathway):
Many organisms that degrade (S)-(+)-allantoin do so with the concomitant production of urea. There are two steps in which urea can form during allantoin degradation, and the first of them is the conversion of allantoate to S-ureidoglycolate (other organisms can perform this conversion with production of ammonia, see allantoin degradation to ureidoglycolate II (ammonia producing)). The enzyme responsible for this reaction is allantoicase, also known as allantoate amidinohydrolase.

The urea that is formed is usually broken down to ammonia, either directly, by the enzyme urease, or in two steps, via the intermediate urea-1-carboxylate (see Urea Degradation).

Steps:
1. (S)-(+)-allantoin + H2O => H+ + allantoate (EC 3.5.2.5; ALLANTOINASE-RXN)
2. H2O + allantoate => (S)-ureidoglycolate + urea (EC 3.5.3.4; ALLANTOICASE-RXN)

Genes (1): Allc
